Regulon: AdaA regulon
Species: Bacillus licheniformis DSM 13
Database: RegPrecise 3
Biological process: DNA alkylation response
Regulator family: AraC
Regulator locus tag: BLi02836
Regulog: AdaA - Bacillales
Regulator type: Transcription factor
Regulation mode: activator
Size: 2 genes in 1 operons
Method: comparative genomics reconstruction; positions are relative to the first gene's start codon

Regulated operons:
- adaA-adaB. Site: TTTGTCTT-(0)-CTTGCTGT at -82 (score 6.9). Genes: adaA (BLi02836): Methylphosphotriester-DNA alkyltransferase / Transcriptional regulator of adaptative response to DNA alkylation, AraC/XylS family; adaB (BLi02837): Methylated-DNA--protein-cysteine methyltransferase (EC 2.1.1.63).
